Basal diet composition contributes to differential performance, intestinal health, and immunological responses to a microalgae-based feed ingredient in broiler chickens
Basal diet composition contributes to differential performance, intestinal health, and immunological responses to a microalgae-based feed ingredient in broiler chickens. K. Fries-Craft, et al. Poult Sci. 2023 Jan;102(1):102235. PMC9661388, F6

Unique “Metabolism” reactome pathway members in the d 14 and d 42 (A and B) liver and (C and D) breast muscle of Ross 308 broilers fed corn-based diets with 0.175% algae. Proteins that were unique to each timepoint and tissue within the “Metabolism” reactome pathway were input into STRING to generate protein-protein interaction groups. Red proteins represent members of the “Metabolism of Lipids” pathway while purple proteins represent members of the “Fatty acid metabolism” pathway in the liver at both (A) d14 and (B) d 42. In panel C, red proteins represent members of the “Pyruvate metabolism and TCA cycle” pathway in the breast muscle at d 14. In Panel D, red proteins represent members of the “metabolism of carbohydrates” in the breast muscle at d 42.

Text mining of the figure suggests these Homo sapiens genes: ADO, ACACA, AGL, GALE, IDH3B, PRKAG2, PGM2, MAK, BMX, ACSL5, GAL, CROT, AGPAT3, ACSL4
